Pathway figure: MicroRNAs regulating smooth muscle restricted contractile protein expression
Paper: MicroRNAs-control of essential genes: Implications for pulmonary vascular disease. Sachindra R. Joshi, et al. Pulm Circ. 2011 Jul-Sep;1(3):357-364. PMC3224427, Figure 2
Automatic matches of the figure's words to Homo sapiens gene names (unchecked): FSD1, KLF4, MYOCD

Caption: MicroRNAs regulating smooth muscle restricted contractile protein expression. Multiple miRNAs modulate the key transcriptional co-regulators myocardin and KLF4, which are positive and negative regulators of SRF-dependent smooth muscle gene expression. Current evidence shows miR-1, miR-25, miR-133a, miR-146a and miR-145 all modulate expression of either KLF4 or myocardin to influence contractile protein expression. The red lines indicate silencing of protein expression or inhibition of miRNA expression by pathway components. The green arrows indicate activation or upregulation of the pathway component.
